Dimethylbenzimidazole (cpd01997) in ModelSEED biochemistry

formula C9H10N2, charge 0, mass 146.0; SMILES Cc1cc2nc[nH]c2cc1C; InChIKey LJUQGASMPRMWIW-UHFFFAOYSA-N

Synonyms: 5,6-DIMETHYLBENZIMIDAZOLE; 5,6-Dimethylbenzimidazole; 5,6-dimethyl-1H-benzimidazole; 5,6-dimethylbenzimidazole; DMB; Dimedazol; Dimedazole; Dimesol

KEGG C03114; MetaCyc DIMETHYLBENZIMIDAZOLE; ChEBI 15890; BiGG dmbzid

Formed in:
- Riboflavin <=> Dimethylbenzimidazole + Unknown Product (rxn13731)
- H+ + alpha-Ribazole 5'-phosphate + NAC => Nicotinate ribonucleotide + Dimethylbenzimidazole (rxn13861)
- O2 + FMNH2 => H2O + D-Erythrose4-phosphate + Dimethylbenzimidazole (rxn15951, EC 1.13.11.79, 1.14.99.40)
- NADH + O2 + H+ + FMNH2 <=> NAD + D-Erythrose4-phosphate + Dimethylbenzimidazole + UNKNOWN (rxn25134, EC 1.14.99.40)
- Dimethylbenzimidazole [inside] <=> Dimethylbenzimidazole [outside] (rxn29191)
- O2 + FMNH2 => H+ + D-Erythrose4-phosphate + Dimethylbenzimidazole + dialurate (rxn41287, EC 1.13.11.79)
- O2 + FMNH2 => H+ + D-Erythrose4-phosphate + Dimethylbenzimidazole + 5,6-dihydroxyuracil (rxn49788)
Consumed in:
- Dimethylbenzimidazole => Riboflavin (rxn01272)
- Nicotinate ribonucleotide + Dimethylbenzimidazole <=> H+ + Niacin + alpha-Ribazole 5'-phosphate (rxn02897, EC 2.4.2.21)
- H2O + 3 O2 + NH3 + Nicotinate ribonucleotide + Dimethylbenzimidazole => Phosphate + 3 Formate + 4 H+ + Riboflavin (rxn35472)
- Dimethylbenzimidazole => 5-methoxy-6-methylbenzimidazole (rxn45158)